Members of one enzyme class:

- Deleted entry
- (S)-2-haloacid dehalogenase. an (S)-2-haloacid + H2O = a (2R)-2-hydroxycarboxylate + a halide anion + H(+)
- haloacetate dehalogenase. a haloacetate + H2O = a halide anion + glycolate + H(+)
- Transferred entry: 1.21.99.4 (thyroxine 5'-deiodinase)
- haloalkane dehalogenase. 1-haloalkane + H2O = a halide anion + a primary alcohol + H(+)
- 4-chlorobenzoate dehalogenase. 4-chlorobenzoate + H2O = 4-hydroxybenzoate + chloride + H(+)
- 4-chlorobenzoyl-CoA dehalogenase. 4-chlorobenzoyl-CoA + H2O = 4-hydroxybenzoyl-CoA + chloride + H(+)
- atrazine chlorohydrolase. atrazine + H2O = hydroxyatrazine + chloride + H(+)
- (R)-2-haloacid dehalogenase. an (R)-2-haloacid + H2O = a (2S)-2-hydroxycarboxylate + a halide anion + H(+)
- 2-haloacid dehalogenase (configuration-inverting). (1) an (S)-2-haloacid + H2O = a (2R)-2-hydroxycarboxylate + a halide anion + H(+). (2) an (R)-2-haloacid + H2O = a (2S)-2-hydroxycarboxylate + a halide anion + H(+)
- 2-haloacid dehalogenase (configuration-retaining). (1) an (S)-2-haloacid + H2O = a (2S)-2-hydroxycarboxylate + a halide anion + H(+). (2) an (R)-2-haloacid + H2O = a (2R)-2-hydroxycarboxylate + a halide anion + H(+)

These make up enzyme class EC 3.8.1.-: Hydrolases > Acting on halide bonds > In C-halide compounds.
